CYP3A4: pathway-derived functional interactions
Reactome functional interaction network. Organism: Homo sapiens.

- CYP3A4 is acted on by [expression control] SP1, TFAP2A.